# U11/U12 small nuclear ribonucleoprotein 48 kDa protein
KEGG ortholog K13156
Symbol: SNRNP48

Functional classification:
* KEGG Orthology (KO) > Brite Hierarchies > Protein families: genetic information processing > Spliceosome
* Spliceosome > Other splicing related proteins > Minor spliceosome components > Minor spliceosome specific factors

Genes in model organisms:
* Homo sapiens (human): SNRNP48
* Mus musculus (house mouse): Snrnp48
* Arabidopsis thaliana (thale cress): AT3G04160
* Rattus norvegicus (rat): Snrnp48
* Danio rerio (zebrafish): snrnp48
* Oryza sativa japonica (Japanese rice): 4335546

References:
* Tidow H et al. Solution structure of the U11-48K CHHC zinc-finger domain that specifically binds the 5' splice site of U12-type introns. Structure 17:294-302 (2009) doi:10.1016/j.str.2008.11.013
